Pathway figure: FOXO3 signalling links ATM to the p53 apoptotic pathway following DNA damage
Paper: FOXO3 signalling links ATM to the p53 apoptotic pathway following DNA damage. Young Min Chung, et al. Nat Commun. 2012;3:1000-1000. PMC3589124, Fig. 7
Text mining of the figure suggests these Homo sapiens genes: FOXO3, ATM, HIPK2, BAX

Caption: A schematic shows the FOXO3-dependent activation of ATM-pS1981, Chk2-pT68, HIPK2, p53-pS15, p53-pS20, p53-pS46, and the possible roles of p53 and Hdm2 in downregulation of FOXO3 as negative feedback loops, and the downstream p53 apoptotic-signaling pathway after DNA damage induced by CPT. The dashed lines denote the inhibitory pathways according to the published literature.
